GEMM_RNA_motif regulon
Shewanella baltica OS155, RegPrecise 3

Biological process: Second messenger response
Effector: Cyclic diguanylate
Regulator family: RF01051
Regulog: GEMM_RNA_motif - Shewanellaceae
Regulator type: RNA regulatory element
Size: 2 genes in 2 operons
Method: comparative genomics reconstruction; positions are relative to the first gene's start codon

Regulated operons:
Operon cbp
  Element: ACCGTATTTGGCAAA... at -221 (score 69.7)
  cbp (Sbal_0896): Chitin and N-acetylglucosamine-binding protein
Operon Sbal_3083
  Element: TGCGTGTAAAAGGCA... at -204 (score 76.1)
  Sbal_3083: Chitinase (EC 3.2.1.14)
